Reaction: S-1,5-Cyclohexadiene-1-carboxylate coenzymeA <-> Cyclohex-2,5-diene-1-carboxyl-CoA (SABIO-RK)
Pathways: Benzoate degradation; Microbial metabolism in diverse environments
KEGG Reaction: R05609